# stipitatonate carboxy-lyase (decyclizing)
KEGG reaction R03739

[Equation]
Stipitatonate + H2O <=> Stipitatate + CO2

[Compounds]
* H2O (C00001, H2O)
* CO2 (C00011, CO2)
* Stipitatate (C01853, C8H6O5)
* Stipitatonate (C02080, C9H4O6)

[Substrate-product pairs]
* Stipitatate / Stipitatonate (RC00990)

[Enzymes]
* stipitatonate decarboxylase (EC 4.1.1.60)

[Cross-references]
* RHEA: 13888
